Reaction: PMF [side 1] + L-djenkolic acid [side 1] = PMF [side 2] + L-djenkolic acid [side 2]
Mass and charge balanced. Transport between compartments.
Compounds:
- PMF (MNXM01; mnx:PMF), H, charge 1, SMILES [H+]
- L-djenkolic acid (MNXM11409; chebi:6211), C7H14N2O4S2, charge 0, SMILES N[C@@H](CSCSC[C@H](N)C(=O)O)C(=O)O

The same reaction in each source database:
- ModelSEED: H+ [outside] + Djenkolate [outside] = H+ [inside] + Djenkolate [inside]

Names: L-Djenkolic acid transport via proton symport

Source identifiers: ModelSEED rxn12534
MetaNetX MNXR137057
